polyamine pathway (BRENDA pathway; reactions matched in BKMS-react)

- ornithine decarboxylase (EC 4.1.1.17) [Homo sapiens ODC1; Mus musculus Odc1; Saccharomyces cerevisiae S288C SPE1; Escherichia coli K-12 speC, speF]; lysine decarboxylase (EC 4.1.1.18) [Escherichia coli K-12 ldcC, cadA]; arginine decarboxylase (EC 4.1.1.19) [Escherichia coli K-12 adiA, speA; Arabidopsis thaliana ADC1, ADC2; Bacillus subtilis subsp. subtilis str. 168 speA]; diaminobutyrate decarboxylase (EC 4.1.1.86); lysine/ornithine carboxy-lyase (EC 4.1.1.B12): L-ornithine = putrescine + CO2
   note: natural substrates
   ids: KEGG R00670; MetaCyc ORNDECARBOX-RXN; SABIO-RK 1050; BRENDA BR277
- ornithine decarboxylase (EC 4.1.1.17) [Homo sapiens ODC1; Mus musculus Odc1; Saccharomyces cerevisiae S288C SPE1; Escherichia coli K-12 speC, speF]; arginine decarboxylase (EC 4.1.1.19) [Escherichia coli K-12 adiA, speA; Arabidopsis thaliana ADC1, ADC2; Bacillus subtilis subsp. subtilis str. 168 speA]: L-arginine = agmatine + CO2
   note: natural substrates
   ids: KEGG R00566; MetaCyc ARGDECARBOX-RXN; SABIO-RK 594; BRENDA BR279
- N1-aminopropylagmatine synthase (EC 2.5.1.104); spermidine synthase (EC 2.5.1.16) [Homo sapiens SRM; Mus musculus Srm; Saccharomyces cerevisiae S288C SPE3; Escherichia coli K-12 speE; Arabidopsis thaliana SPDSYN1, SPDSYN2; Bacillus subtilis subsp. subtilis str. 168 speE]; spermine synthase (EC 2.5.1.22) [Homo sapiens SMS; Mus musculus Sms; Saccharomyces cerevisiae S288C SPE4; Escherichia coli K-12 speE; Arabidopsis thaliana SPMS]; sym-norspermidine synthase (EC 2.5.1.23); thermospermine synthase (EC 2.5.1.79) [Escherichia coli K-12 speE; Arabidopsis thaliana ACL5]: S-adenosyl 3-(methylsulfanyl)propylamine + spermidine = S-methyl-5'-thioadenosine + spermine
   note: natural substrates
   ids: KEGG R02869; MetaCyc SPERMINE-SYNTHASE-RXN; SABIO-RK 2733; BRENDA BR44280
- N1-aminopropylagmatine synthase (EC 2.5.1.104); norspermine synthase (EC 2.5.1.126); caldopentamine synthase (EC 2.5.1.127); sym-norspermidine synthase (EC 2.5.1.23): S-adenosyl 3-(methylsulfanyl)propylamine + propane-1,3-diamine = S-methyl-5'-thioadenosine + bis(3-aminopropyl)amine
   note: natural substrates
   ids: KEGG R03271; MetaCyc SYM-NORSPERMIDINE-SYNTHASE-RXN; SABIO-RK 3092; BRENDA BR47539
- N1-aminopropylagmatine synthase (EC 2.5.1.104); spermidine synthase (EC 2.5.1.16) [Homo sapiens SRM; Mus musculus Srm; Saccharomyces cerevisiae S288C SPE3; Escherichia coli K-12 speE; Arabidopsis thaliana SPDSYN1, SPDSYN2; Bacillus subtilis subsp. subtilis str. 168 speE]; sym-norspermidine synthase (EC 2.5.1.23): S-adenosyl 3-(methylsulfanyl)propylamine + putrescine = S-methyl-5'-thioadenosine + spermidine
   note: natural substrates
   ids: KEGG R01920; MetaCyc SPERMIDINESYN-RXN; SABIO-RK 1974; BRENDA BR47664
- N1-aminopropylagmatine synthase (EC 2.5.1.104): S-adenosyl 3-(methylsulfanyl)propylamine + agmatine = S-methyl-5'-thioadenosine + N1-(3-aminopropyl)agmatine
   note: natural substrates
   ids: MetaCyc RXN-12514; SABIO-RK 14103; BRENDA BR50430
- N1-aminopropylagmatine synthase (EC 2.5.1.104); norspermine synthase (EC 2.5.1.126); caldopentamine synthase (EC 2.5.1.127): S-adenosyl 3-(methylsulfanyl)propylamine + norspermidine = S-methyl-5'-thioadenosine + norspermine
   note: natural substrates
   ids: MetaCyc RXN-15698; SABIO-RK 14205; BRENDA BR51119
- norspermine synthase (EC 2.5.1.126); caldopentamine synthase (EC 2.5.1.127): S-adenosyl 3-(methylsulfanyl)propylamine + norspermine = S-methyl-5'-thioadenosine + caldopentamine
   note: natural substrates
   ids: MetaCyc RXN-15699; BRENDA BR51120
- N4-bis(aminopropyl)spermidine synthase (EC 2.5.1.128); no enzyme assigned: S-adenosyl 3-(methylsulfanyl)propylamine + spermidine = S-methyl-5'-thioadenosine + N4-aminopropylspermidine
   note: natural substrates
   ids: MetaCyc RXN-15864; BRENDA BR51124
- no enzyme assigned; N4-bis(aminopropyl)spermidine synthase (EC 2.5.1.128): S-adenosyl 3-(methylsulfanyl)propylamine + N4-aminopropylspermidine = S-methyl-5'-thioadenosine + N4-bis(aminopropyl)spermidine
   note: natural substrates
   ids: MetaCyc RXN-15865; BRENDA BR51125
- ornithine decarboxylase (EC 4.1.1.17) [Homo sapiens ODC1; Mus musculus Odc1; Saccharomyces cerevisiae S288C SPE1; Escherichia coli K-12 speC, speF]; lysine decarboxylase (EC 4.1.1.18) [Escherichia coli K-12 ldcC, cadA]; diaminobutyrate decarboxylase (EC 4.1.1.86): L-2,4-diaminobutanoate = propane-1,3-diamine + CO2
   note: natural substrates
   ids: KEGG R07650; MetaCyc 4.1.1.86-RXN; SABIO-RK 15693; BRENDA BR48691,BS453453
- 4-(gamma-glutamylamino)butanal dehydrogenase (EC 1.2.1.99) [Escherichia coli K-12 puuC]: 4-(gamma-L-glutamylamino)butanal + NADP+ + H2O = 4-(gamma-L-glutamylamino)butanoate + NADPH + H+
   note: natural substrates
   ids: KEGG R07418; MetaCyc RXN0-3922; BRENDA BR49659
- carboxynorspermidine dehydrogenase (EC 1.4.1.B4); carboxynorspermidine synthase (EC 1.5.1.43): L-aspartic 4-semialdehyde + 1,3-diaminopropane + NADPH + H+ = carboxynorspermidine + NADP+ + H2O
   note: natural substrates
   ids: KEGG R09080; MetaCyc RXN-11565; SABIO-RK 14726; BRENDA BR49680
- carboxynorspermidine decarboxylase (EC 4.1.1.96): carboxyspermidine = spermidine + CO2
   note: A pyridoxal 5'-phosphate enzyme. Part of a bacterial polyamine biosynthesis pathway. The enzyme is essential for biofilm formation in the bacterium |FRAME: TAX-666| |CITS: [19196710]|. The enzyme from |FRAME: TAX-197| only produces spermidine in vivo even though it also shows activity with carboxynorspermidine in vitro |CITS: [22025614]|.; natural substrates
   ids: KEGG R09081; MetaCyc RXN-11564; SABIO-RK 15692; BRENDA BR50202
- carboxynorspermidine dehydrogenase (EC 1.4.1.B4); carboxynorspermidine synthase (EC 1.5.1.43): carboxyspermidine + H2O + NADP+ = L-aspartate 4-semialdehyde + putrescine + NADPH + H+
   note: natural substrates
   ids: KEGG R09079; MetaCyc RXN-11566; BRENDA BR50244
- N1-aminopropylagmatine ureohydrolase (EC 3.5.3.24): N1-aminopropylagmatine + H2O = spermidine + urea
   note: natural substrates
   ids: MetaCyc RXN-12515; BRENDA BR50461
-  (EC 1.4.3); gamma-glutamylputrescine oxidase (EC 1.4.3.B1);  (EC 1.4.3.M3): N-(4-aminobutyl)-L-glutamine + H2O + O2 = N-(4-oxobutyl)-L-glutamine + NH3 + H2O2
   note: natural substrates
   ids: KEGG R07415; MetaCyc RXN0-3921; BRENDA BR51104
- diamine N-acetyltransferase (EC 2.3.1.57) [Homo sapiens KAT2B, SAT1, SAT2; Mus musculus Kat2b, Sat1, Sat2; Escherichia coli K-12 speG; Bacillus subtilis subsp. subtilis str. 168 bltD, paiA]: acetyl-CoA + spermidine = CoA + N1-acetylspermidine
   note: this is a specific instance of the general EC 2.3.1.57; natural substrates
   ids: MetaCyc SPERMACTRAN-RXN; SABIO-RK 7731; BRENDA BS321083
- diamine N-acetyltransferase (EC 2.3.1.57) [Homo sapiens KAT2B, SAT1, SAT2; Mus musculus Kat2b, Sat1, Sat2; Escherichia coli K-12 speG; Bacillus subtilis subsp. subtilis str. 168 bltD, paiA]: acetyl-CoA + spermine = CoA + N1-acetylspermine
   note: natural substrates
   ids: MetaCyc RXN-9939; SABIO-RK 7729; BRENDA BS321086
- glutamate-putrescine ligase (EC 6.3.1.11) [Escherichia coli K-12 puuA]: ATP + L-glutamate + putrescine = ADP + phosphate + gamma-L-glutamylputrescine
   note: natural substrates
   ids: KEGG R07414; MetaCyc RXN0-3901; BRENDA BR48542
- agmatine deiminase (EC 3.5.3.12) [Arabidopsis thaliana AIH]: agmatine + H2O = N-carbamoylputrescine + NH3
   note: natural substrates
   ids: KEGG R01416; MetaCyc AGMATINE-DEIMINASE-RXN; SABIO-RK 1603; BRENDA BR22722
- arginase (EC 3.5.3.1) [Homo sapiens ARG1, ARG2, AGMAT; Mus musculus Arg1, Arg2, Agmat; Saccharomyces cerevisiae S288C CAR1; Arabidopsis thaliana ARGAH1, ARGAH2; Bacillus subtilis subsp. subtilis str. 168 rocF]; agmatinase (EC 3.5.3.11) [Escherichia coli K-12 speB; Arabidopsis thaliana ARGAH1, ARGAH2; Bacillus subtilis subsp. subtilis str. 168 speB]: agmatine + H2O = putrescine + urea
   note: natural substrates
   ids: KEGG R01157; MetaCyc AGMATIN-RXN; SABIO-RK 595; BRENDA BR26108
- gamma-glutamyl-gamma-aminobutyrate hydrolase (EC 3.5.1.94) [Escherichia coli K-12 puuD]: 4-(gamma-L-glutamylamino)butanoate + H2O = 4-aminobutanoate + L-glutamate
   note: natural substrates
   ids: KEGG R07419; MetaCyc RXN0-3942; BRENDA BR48700
- carboxynorspermidine decarboxylase (EC 4.1.1.96): carboxynorspermidine = bis(3-aminopropyl)amine + CO2
   note: natural substrates
   ids: KEGG R09082; MetaCyc RXN-9380; SABIO-RK 15691; BRENDA BR50201
- spermine oxidase (EC 1.5.3.16) [Homo sapiens SMOX; Mus musculus Smox; Arabidopsis thaliana PAO1, PAO4]: N1-acetylspermine + O2 + H2O = N1-acetylspermidine + 3-aminopropanal + H2O2
   note: natural substrates
   ids: MetaCyc POLYAMINE-OXIDASE-RXN; BRENDA BS259328
- N-carbamoylputrescine amidase (EC 3.5.1.53) [Arabidopsis thaliana CPA]: N-carbamoylputrescine + H2O = putrescine + CO2 + NH3
   note: natural substrates
   ids: KEGG R01152; MetaCyc N-CARBAMOYLPUTRESCINE-AMIDASE-RXN; SABIO-RK 1393; BRENDA BR22697
Gene names in square brackets are Swiss-Prot proteins with that EC number.